Pathway figure: BYHWD Alleviates Inflammatory Response by NIK-Mediated Repression of the Noncanonical NFKB Pathway During ICH Recovery
Paper: BYHWD Alleviates Inflammatory Response by NIK-Mediated Repression of the Noncanonical NF-κB Pathway During ICH Recovery. Wei Xiao, et al. Front Pharmacol. 2021;12:632407. PMC8138445, F6
Candidate Homo sapiens genes, from OCR of the figure and alias matching: COL4A2, IL18, TNF, MAP3K14, MAP4K4, CHUK, FKBP4, GTF2H4, NFKB2, PMPCB, PSIP1, H3P42, CUX1, OAS3, PMEL, SART3, TPX2, SND1, ASCC2, RELB, NFKB1

Caption: Graphic abstract. Schematic of BYHWD attenuate the inflammatory response by inhibiting the noncanonical NF-κB pathway via downregulation of NIK at the recovery phase of ICH in a rat model.
